Pathway: ethylene biosynthesis via S-adenosyl-L-methionine
Organism: Petunia hybrida (Petunia)

Class: Alkene biosynthesis

Sub-pathway: ethylene from S-adenosyl-L-methionine
Step 2 of 2: 1-aminocyclopropane-1-carboxylate oxidase 1, gene ACO1, UniProt Q08506, EC 1.14.17.4
  1-aminocyclopropane-1-carboxylate + L-ascorbate + O2 = ethene + L-dehydroascorbate + hydrogen cyanide + CO2 + 2 H2O [RHEA:23640]
  Cofactors: Fe cation
Step 2 of 2: 1-aminocyclopropane-1-carboxylate oxidase 3, gene ACO3, UniProt Q08507, EC 1.14.17.4
  1-aminocyclopropane-1-carboxylate + L-ascorbate + O2 = ethene + L-dehydroascorbate + hydrogen cyanide + CO2 + 2 H2O [RHEA:23640]
  Cofactors: Fe cation
Step 2 of 2: 1-aminocyclopropane-1-carboxylate oxidase 4, gene ACO4, UniProt Q08508, EC 1.14.17.4
  1-aminocyclopropane-1-carboxylate + L-ascorbate + O2 = ethene + L-dehydroascorbate + hydrogen cyanide + CO2 + 2 H2O [RHEA:23640]
  Cofactors: Fe cation
